# Sarafloxacin hydrochloride (USAN)
KEGG drug D05802
Also called: SaraFlox WSP (TN)

[Properties]
* Formula: C20H17F2N3O3. HCl
* Exact mass: 421.1005
* Mol weight: 421.82

[Efficacy]
* Antibacterial, Nucleic acid biosynthesis inhibitor

[Targets]
* DNA gyrase
* topoisomerase IV

[Class]
* Antibacterial
* DG01550  Quinolone
* DG01549  Fluoroquinolone

[Classification]
* Drug groups > Antibacterial > DG01550  Quinolone > DG01549  Fluoroquinolone > DG01216  Sarafloxacin
* Antimicrobials > Antibacterials > Nucleic acid synthesis inhibitor > Fluoroquinolone

[Comment]
* Fluoroquinolones
* Chemical structure group: DG01216

[Cross-references]
* CAS: 91296-87-6
* PubChem: 47207463
* ChEBI: 201434
* LigandBox: D05802
